Organism: Burkholderia mallei (strain ATCC 23344)

Sub-pathway: L-homocysteine from S-adenosyl-L-homocysteine
Step 1 of 1: Adenosylhomocysteinase, gene ahcY (BMA2842), UniProt Q62G22, EC 3.13.2.1
  S-adenosyl-L-homocysteine + H2O = L-homocysteine + adenosine [RHEA:21708]
  Cofactors: NAD(+)
  Location: Cytoplasm
  Evidence for the pathway: by sequence model

Pathway: L-homocysteine biosynthesis (amino-acid biosynthesis) in Burkholderia mallei (strain ATCC 23344).
